Pathway figure: Comparative RNA-sequencing profiled the differential gene expression of liver in response to acetyl-CoA carboxylase inhibitor GS-0976 in a mouse model of NASH
Paper: Comparative RNA-sequencing profiled the differential gene expression of liver in response to acetyl-CoA carboxylase inhibitor GS-0976 in a mouse model of NASH. Ying Lu, et al. PeerJ. 2019;7:e8115. PMC6927352, F5
Candidate Homo sapiens genes, from OCR of the figure and alias matching: RHOA, RAC1, TEC, RHOH, ITGAL, ITGB2, ITGAM, THY1, VASP, CD9, LPL, CD44, VWF, CHAD, CD36, SF, CD47

Caption: List of the DEGs implicated in “Leukocyte transendothelial migration” (A) and “ECM-receptor interaction” (B) signaling pathways. The red frames represent upregulated DEGs; the green frames represent downregulated DEGs .
